Mtpalpha, Mitochondrial trifunctional protein alpha subunit (Drosophila melanogaster)

Lipid-related gene in the LIPID MAPS Proteome Database (LMP008840). Gene ID 34276. UniProt Q9V397, Q8IPE8.

Synonyms: BcDNA:GH12558; CG 4389; CG4389; Dmel\CG4389
Map Location: 30B12-30B12
Similarity: Belongs to the enoyl-CoA hydratase/isomerase family.
GO function: 3-hydroxyacyl-CoA dehydrogenase activity (IEA); coenzyme binding (IEA); enoyl-CoA hydratase activity (IEA)
GO process: determination of adult lifespan (IMP); fatty acid beta-oxidation (IMP); response to starvation (IMP); wound healing (IMP)
GO component: lipid particle (IDA); microtubule associated complex (IDA); mitochondrial fatty acid beta-oxidation multienzyme complex (IEA); mitochondrion (IDA); peroxisome (IDA)
Domains: 3-hydroxyacyl-CoA dehydrogenase, C-terminal; 3-hydroxyacyl-CoA dehydrogenase, NAD binding; 6-phosphogluconate dehydrogenase, C-terminal-like; ClpP/crotonase-like domain; Crotonase_core_superfam; Dehydrogenase, multihelical; Enoyl-CoA hydratase/isomerase, conserved site; Fatty acid oxidation complex, alpha subunit, mitochondrial; NAD(P)-binding domain